MNXR143885: reaction in the MetaNetX namespace

Reaction: UDP + kaempferol 3-beta-gentiobioside = UDP-alpha-D-glucose + kaempferol 3-O-beta-D-glucoside
Mass and charge balanced.
Compounds:
- UDP (MNXM1102128; chebi:58223), C9H11N2O12P2, charge -3, SMILES O=C1C=CN([C@@H]2O[C@H](COP(=O)([O-])OP(=O)([O-])[O-])[C@@H](O)[C@H]2O)C(=O)N1
- kaempferol 3-beta-gentiobioside (MNXM738503; chebi:136785), C27H30O16, charge 0, SMILES O=C1C(O[C@@H]2O[C@H](CO[C@@H]3O[C@H](CO)[C@@H](O)[C@H](O)[C@H]3O)[C@@H](O)[C@H](O)[C@H]2O)=C(C2=CC=C(O)C=C2)OC2=C1C(O)=CC(O)=C2
- UDP-alpha-D-glucose (MNXM1364019; chebi:58885), C15H22N2O17P2, charge -2, SMILES O=C1C=CN([C@@H]2O[C@H](COP(=O)([O-])OP(=O)([O-])O[C@H]3O[C@H](CO)[C@@H](O)[C@H](O)[C@H]3O)[C@@H](O)[C@H]2O)C(=O)N1
- kaempferol 3-O-beta-D-glucoside (MNXM1371610; chebi:169942), C21H19O11, charge -1, SMILES O=C1C(O[C@@H]2O[C@H](CO)[C@@H](O)[C@H](O)[C@H]2O)=C(C2=CC=C(O)C=C2)OC2=C1C(O)=CC([O-])=C2
EC numbers: 2.4.1

The same reaction in each source database:
- MetaCyc RXN-13830: UDP-alpha-D-glucose + kaempferol 3-O-beta-D-glucoside => kaempferol 3-O-beta-gentiobioside + UDP
- ModelSEED rxn48460: UDP-glucose + Kaempferol 3-O-glucoside = UDP + kaempferol 3-O-beta-gentiobioside
